CDC37L1 (Homo sapiens): relations recorded in Comparative Toxicogenomics Database
Gene-to-gene relations here were derived automatically, often by joining two papers through a shared chemical. They need not mean that one gene acts on the other.

CDC37L1 has its expression controlled by INS [PMID 28628672].
CDC37L1 is affected by 3-isobutyl-1-methyl-7H-xanthine [PMID 28628672]; N(alpha)-methyl-L-tryptophan [PMID 31054353]; aflatoxin B1 [PMID 27153756]; benzo[a]pyrene [PMID 15034205, 19770486, 20064835, 22228805]; bisphenol A [PMID 28628672]; bisphenol F [PMID 31601247]; caffeine [PMID 35688186]; copper(II) sulfate [PMID 19549813]; coumarin [PMID 35688186]; cyclosporin A [PMID 25562108]; dexamethasone [PMID 28628672]; dicrotophos [PMID 28302478]; ethanol [PMID 15963989]; fulvestrant [PMID 31601247]; indometacin [PMID 28628672]; methylmercury chloride [PMID 28001369]; perfluorohexanesulfonic acid [PMID 25812627]; perfluorononanoic acid [PMID 25812627]; perfluorooctane-1-sulfonic acid [PMID 25812627, 27153767]; perfluorooctanoic acid [PMID 25812627]; phenobarbital [PMID 19159669]; tert-butyl hydroperoxide [PMID 15963989]; thimerosal [PMID 27188386]; valproic acid [PMID 23179753].